Type: protein
Organism: Homo sapiens

Curated causal relations that act on it:
1. 1038915-60-4 (chemical) down-regulates [this protein] by chemical inhibition.
  Evidence (Other; Homo sapiens; Selleck)
2. A-966492 (chemical) down-regulates [this protein] by chemical inhibition.
  Evidence (Other; Homo sapiens; Selleck)
3. olaparib (chemical) down-regulates [this protein] by chemical inhibition.
  Evidence (Other; Homo sapiens; Selleck)
4. veliparib (chemical) down-regulates [this protein] by chemical inhibition.
  Evidence (Other; Homo sapiens; Selleck)

Regulated entity: PARP2
Identifier: Q9UGN5
Protein name: Poly [ADP-ribose] polymerase 2